Organism: Homo sapiens
Category: Metabolite Pathway / Metabolic

Compounds and other labels in the diagram
Amino acids; Protein

Pathway: Magnolia kobus bark Drug Metabolism (SMP0129496)